Pathway figure: Defective identified pathways in immunodeficiencies predisposing to high susceptility to Epstein–Barr virus (EBV)-driven B-cell lymphoproliferative diseases
Paper: Inherited Immunodeficiencies With High Predisposition to Epstein–Barr Virus-Driven Lymphoproliferative Diseases. Sylvain Latour, et al. Front Immunol. 2018;9:1103. PMC6004768, F1
Possible Homo sapiens genes, matched automatically to the figure's text: CORO1A, SLAMF6, CD48, ITK, CD70, CD27, RASGRP1, CTPS1, MAGT1, MICA

Caption: Schematic representation of defective identified pathways in immunodeficiencies predisposing to high susceptility to Epstein–Barr virus (EBV)-driven B-cell lymphoproliferative diseases. Defective components in the pathways are in yellow. Three non-redundant pathways have been shown to be impaired: the SLAMF6/2B4/SLAM-associated protein (SAP) pathway, the CD70/CD27 pathway, and the NKG2D/MICA/MAGT1 pathway. At some point, several of these pathways may converge toward distal effector molecules such as RASGRP1 and CTPS1 that are required for expansion of T cells. The connection of CORO1A to these pathways is not known. Besides the essential role of CD8+ T cells, NK and iNKT cells which are often decreased in these primary imunodeficiencies may play a role in the immune response against EBV, particularly during the early phase of the primary infection. Vγ9δ2 T cells are also thought to play an important role in the primary infection by recognition of latently EBV-replicating B cells.
